Not in pathways in Lactiplantibacillus plantarum JDM1
Subsystem of Koduru2022 - Lactobacillus plantarum JDM1 (BioModels MODEL2210190007), a genome-scale metabolic model of Lactiplantibacillus plantarum JDM1. It holds 67 reactions and 76 genes.

reaction | equation | compartment | EC | gene rule | PMID
4MT2ODC: 4-methylthio 2 oxobutyrate decarboxylase | 4-Methylthio-2-oxobutanoate -> CO2 + Methional | cytosol | - | - | -
AALDH: aryl-alcohol dehydrogenase | H+ + NADH + Phenylacetaldehyde <-> NAD+ + Phenylethyl alcohol | cytosol | 1.1.1.90 | COBRAProtein18 | -
ACACCL: Acetoacetate carboxy-lyase (acetone-forming) | Acetoacetate -> Acetone + CO2 | cytosol | 4.1.1.4 | COBRAProtein20 | -
ADPRDP: ADP-ribose diphosphatase | ADPribose + H2O -> AMP + 2 H+ + alpha-D-Ribose 5-phosphate | cytosol | 3.6.1.13 | COBRAProtein61 or COBRAProtein60 or COBRAProtein62 | -
PSUDS: pseudouridylate synthase | alpha-D-Ribose 5-phosphate + Uracil -> H2O + Pseudouridine 5-phosphate | cytosol | 4.2.1.70 | COBRAProtein626 or COBRAProtein629 or COBRAProtein630 or COBRAProtein627 or COBRAProtein631 or COBRAProtein625 or COBRAProtein628 or COBRAProtein624 | -
ALCD19: alcohol dehydrogenase (glycerol) | D-Glyceraldehyde + H+ + NADH <-> Glycerol + NAD+ | cytosol | 1.1.1.1 | COBRAProtein11 or COBRAProtein9 | -
ALDD8x: aldehyde dehydrogenase (D-glyceraldehyde, NAD) | D-Glyceraldehyde + H2O + NAD+ -> (R)-Glycerate + 2 H+ + NADH | cytosol | 1.2.1.3 | COBRAProtein21 | -
GLYCK: glycerate kinase | ATP + (R)-Glycerate -> 3-Phospho-D-glycerate + ADP + H+ | cytosol | 2.7.1.31 | COBRAProtein351 | -
HPYRRx: glycerate dehydrogenase | H+ + Hydroxypyruvate + NADH <-> (R)-Glycerate + NAD+ | cytosol | 1.1.1.26, 1.1.1.29, 1.1.1.81 | COBRAProtein549 | -
ASNTRH: Asparaginyl-tRNA hydrolase | L-Asparaginyl-tRNA(Asn) + H2O -> L-Asparagine + 2 H+ + tRNA(Asp) | cytosol | 3.1.1.29 | COBRAProtein109 | -
BPNT: 3',5'-bisphosphate nucleotidase | H2O + Adenosine 3,5-bisphosphate -> AMP + Phosphate | cytosol | 3.1.3.7 | - | -
CAT: catalase | 2 Hydrogen peroxide -> 2 H2O + O2 | cytosol | 1.11.1.6 | COBRAProtein136 | -
CCP: ferrocytochrome-c:hydrogen-peroxide oxidoreductase | 2 Ferrocytochrome_c + Hydrogen peroxide + 2 H+ <-> 2 Ferricytochrome_c + 2 H2O | cytosol | 1.11.1.5 | COBRAProtein143 | -
CMPDC: p-coumaric acid decarboxylase | 4-Coumarate + H+ -> 4-vinyl p-coumaric acid + CO2 | cytosol | 4.1.1.- | COBRAProtein166 | -
DAPRPL: D-Alanine:poly(ribitol phosphate) ligase (AMP-forming) | D-Alanine + ATP + poly(ribitol phosphate) <-> O-D-alanyl-poly(ribitol phosphate) + AMP + Diphosphate | cytosol | 6.1.1.13 | (COBRAProtein207 or COBRAProtein210) and COBRAProtein207 | -
EPPP: exopolyphosphatase | H2O + Polyphosphate -> 2 H+ + Phosphate | cytosol | 3.6.1.11 | COBRAProtein252 or COBRAProtein251 or COBRAProtein253 | -
GLUCYS: glutamate-cysteine ligase | ATP + L-Cysteine + L-Glutamate -> ADP + gamma-L-Glutamyl-L-cysteine + H+ + Phosphate | cytosol | 6.3.2.2 | COBRAProtein344 | -
HCO3E: carbonate dehydratase (HCO3 equilibration reaction) | CO2 + H2O <-> H+ + Bicarbonate | cytosol | 4.2.1.1 | COBRAProtein381 | -
HP3MO: 4-hydroxyphenylacetate 3-monooxygenase | 4-Hydroxyphenylacetate + H+ + NADH + O2 -> 3,4-Dihydroxyphenylacetate + H2O + NAD+ | cytosol | 1.14.13.3 | COBRAProtein393 | -
HPHLDH: hydroxyphenylpyruvate reductase | 3-(4-Hydroxyphenyl)pyruvate + H+ + NADH <-> (R)-3-(4-Hydroxyphenyl)lactate + NAD+ | cytosol | 1.1.1.237 | - | -
ICHORT: isochorismatase | H2O + Isochorismate -> 2 3 Dihydro 2 3 dihydroxybenzoate + Pyruvate | cytosol | 3.3.2.1 | COBRAProtein400 or COBRAProtein401 | -
ILDH: indolelactate dehydrogenase | 2 H+ + Indolepyruvate + NADH <-> Indolelactate + NAD+ | cytosol | 1.1.1.110 | - | -
IMLDH: imidazole dehydrogenase | H+ + Imidazole pyruvate + NADH <-> imidazole lactate + NAD+ | cytosol | - | - | -
LCAD: lactaldehyde dehydrogenase | H2O + L-Lactaldehyde + NAD+ <-> 2 H+ + L-Lactate + NADH | cytosol | 1.2.1.21 | - | -
MI1PP: myo-inositol 1-phosphatase | H2O + 1D-myo-Inositol 1-phosphate -> myo-Inositol + Phosphate | cytosol | 3.1.3.25 | COBRAProtein484 | -
MOADCST: MoaD:cysteine sulfur transferase | MPT synthase small subunit MoaD + ATP + L-Cysteine + H2O -> MPT synthase sulfurylated small subunit (MoaD-SH) + AMP + Diphosphate + L-Serine | cytosol | - | (COBRAProtein491 and COBRAProtein492 and COBRAProtein495 and COBRAProtein496) or (COBRAProtein493 and COBRAProtein494 and COBRAProtein491 and COBRAProtein492) | -
NH4DIS: nh4 Dissociation | Ammonium <-> H+ + Ammonia | cytosol | - | - | -
NOX1: NADH oxidase (H2O2 forming) | H+ + NADH + O2 -> Hydrogen peroxide + NAD+ | cytosol | 1.6.3.3 | COBRAProtein514 or COBRAProtein515 or COBRAProtein516 | -
NPPDO: 2-nitropropane dioxygenase | 2 2-Nitropropane + O2 -> 2 Acetone + 2 H+ + 2 Nitrite | cytosol | 1.13.11.32 | COBRAProtein517 | -
NPR: NADH peroxidase | Hydrogen peroxide + H+ + NADH -> 2 H2O + NAD+ | cytosol | 1.11.1.1 | COBRAProtein519 or COBRAProtein518 | -
NTRARx: nitrate reductase (NADH) | H+ + NADH + Nitrate -> H2O + NAD+ + Nitrite | cytosol | 1.7.1.1 | COBRAProtein527 and COBRAProtein528 and COBRAProtein529 and COBRAProtein530 | -
NTRARy: nitrate reductase (NADPH) | H+ + NADPH + Nitrate -> H2O + NADP+ + Nitrite | cytosol | 1.7.1.3 | COBRAProtein527 and COBRAProtein528 and COBRAProtein529 and COBRAProtein530 | -
OPHBDC: 3-octaprenyl-4-hydroxybenzoate carboxy-lyase | 3-Octaprenyl-4-hydroxybenzoate + H+ -> 2-Octaprenylphenol + CO2 | cytosol | 4.1.1.98 | COBRAProtein534 | -
PACTH: phosphonoacetaldehyde hydrolase | H2O + Phosphonoacetaldehyde -> Acetaldehyde + Phosphate | cytosol | 3.11.1.1 | COBRAProtein538 | -
PGLYCP: phosphoglycolate phosphatase | 2-Phosphoglycolate + H2O -> Glycolate + Phosphate | cytosol | 3.1.3.18 | COBRAProtein568 or COBRAProtein570 or COBRAProtein569 | -
PHLDH: phenyl lactate dehydrogenase | H+ + NADH + Phenylpyruvate <-> NAD+ + Phenyl lactate | cytosol | 1.1.1.- | - | -
PPA: inorganic diphosphatase | H2O + Diphosphate -> H+ + 2 Phosphate | cytosol | 3.6.1.1 | COBRAProtein603 | -
PPIK: polyphosphate kinase | ATP + Diphosphate -> ADP + Inorganic triphosphate | cytosol | 2.7.4.1 | COBRAProtein605 | -
SADT1: sulfate adenylyltransferase | ATP + H+ + Sulfate -> Adenosine 5-phosphosulfate + Diphosphate | cytosol | 2.7.7.4 | COBRAProtein666 | -
TARTD: L(+)-tartrate dehydratase | L-tartarate -> H2O + Oxaloacetate | cytosol | 4.2.1.32 | COBRAProtein698 and COBRAProtein699 | -
TPL: tyrosine phenol-lyase | H2O + L-Tyrosine -> Ammonium + Phenol + Pyruvate | cytosol | 4.1.99.2 | - | -
TRDR: thioredoxin reductase (NADPH) | H+ + NADPH + Oxidized thioredoxin -> NADP+ + Reduced thioredoxin | cytosol | 1.8.1.9 | COBRAProtein712 or COBRAProtein711 | -
ACPINAT: acetyl-CoA:phosphinothricin N-acetyltransferase | Acetyl-CoA + Glufosinate <-> CoA + N-acetylphosphinothricin | cytosol | 2.3.1.183 | COBRAProtein745 | -
CYSDES: cysteine desulfurase | L-Cysteine + [2Fe-1S] desulfurated iron-sulfur cluster -> L-Alanine + [2Fe-2S] iron-sulfur cluster | cytosol | 2.8.1.7 | COBRAProtein496 or COBRAProtein494 or COBRAProtein749 | -
SELCYSLY2: cysteine desulfurase / selenocysteine lyase | H+ + Pyridoxine 5'-phosphate + Selenocysteine -> L-Alanine + Pyridoxal 5-phosphate + Selenide | cytosol | 4.4.1.16 | COBRAProtein749 | -
SPMDAT1: Spermidine acetyltransferase | Acetyl-CoA + Spermidine -> N1-Acetylspermidine + CoA + H+ | cytosol | 2.3.1.57 | COBRAProtein759 | -
SPMDAT2: Spermidine acetyltransferase N8 | Acetyl-CoA + Spermidine -> N8-Acetylspermidine + CoA + H+ | cytosol | 2.3.1.57 | COBRAProtein759 | -
FRDOr: Ferredoxin reductase (NADPH) | 2 Oxidized ferredoxin + H+ + NADPH <-> 2 Reduced ferredoxin + NADP+ | cytosol | 1.8.1.2 | COBRAProtein712 | -
ACTEH2: Acyl CoA hydrolase | c11mdd2coa + H2O <-> c11mdd2ena + CoA | cytosol | - | COBRAProtein766 | -
ACYP: acylphosphatase | 3-Phospho-D-glyceroyl phosphate + H2O -> 3-Phospho-D-glycerate + H+ + Phosphate | cytosol | 3.6.1.7 | COBRAProtein52 | -
AMID4: Acetamide amidohydrolase | Acetamide + H2O -> Acetate + Ammonium | cytosol | 3.5.1.4 | COBRAProtein769 | -
CHOLD: Choline dehydrogenase | Choline + NAD+ <-> Betaine aldehyde + H+ + NADH | cytosol | 1.1.99.1 | COBRAProtein9 or COBRAProtein18 or COBRAProtein22 | -
FERO: ferroxidase | 4 Fe2+ + 4 H+ + O2 -> 4 Iron (Fe3+) + 2 H2O | cytosol | 1.16.3.1 | COBRAProtein782 | -
GALCTD: galactarate hydro lyase 5 dehydro 4 deoxy D glucarate forming | D-Galactarate -> 5-Dehydro-4-deoxy-D-glucarate + H2O | cytosol | 4.2.1.42 | COBRAProtein702 | -
HPYRDC: hydroxypyruvate carboxy lyase glycolaldehyde forming | H+ + Hydroxypyruvate <-> CO2 + Glycolaldehyde | cytosol | 4.1.1.40 | COBRAProtein16 | -
GCALDD: Glycolaldehyde dehydrogenase | Glycolaldehyde + H2O + NAD+ -> Glycolate + 2 H+ + NADH | cytosol | 1.2.1.21 | - | -
NOX2: NADH oxidase (H2O forming) | 2 H+ + 2 NADH + O2 -> 2 H2O + 2 NAD+ | cytosol | 1.6.3.3 | COBRAProtein519 | -
H2CO3D: carboxylic acid dissociation | CO2 + H2O <-> Carbonic acid | cytosol | 4.2.1.1 | COBRAProtein381 | -
LEULEULAPc: hydrolysis of Leucylleucine in the small intestine for cellular uptake | H2O + Leucylleucine <-> 2 L-Leucine | cytosol | 3.4.11.1 | COBRAProtein812 | -
UGPGPADGT: UDPglucose:poly(glycerol-phosphate) alpha-D-glucosyltransferase | glycp + UDPglucose <-> gglycp + H+ + UDP | cytosol | 2.4.1.52 | COBRAProtein342 | -
EDA: 2 dehydro 3 deoxy phosphogluconate aldolase | 2-Dehydro-3-deoxy-D-gluconate 6-phosphate -> Glyceraldehyde 3-phosphate + Pyruvate | cytosol | 4.1.2.14, 4.1.2.55 | COBRAProtein834 | -
EDA2: 2 dehydro 3 deoxy phosphogluconate aldolase | 2-Dehydro-3-deoxy-D-galactonate 6-phosphate -> Glyceraldehyde 3-phosphate + Pyruvate | cytosol | - | COBRAProtein834 | -
23PDE2: 2',3'-Cyclic UMP 3'-nucleotidohydrolase | 2 3 Cyclic UMP + H2O <-> 3 UMP + H+ | cytosol | - | COBRAProtein840 | -
23PDE4: 2',3'-Cyclic CMP 3'-nucleotidohydrolase | 2 3 Cyclic CMP + H2O <-> 3 CMP + H+ | cytosol | - | COBRAProtein840 | -
23PDE7: 2',3'-Cyclic AMP 3'-nucleotidohydrolase | 2 3 Cyclic AMP + H2O <-> 3 AMP + H+ | cytosol | - | COBRAProtein840 | -
23PDE9: 2',3'-Cyclic GMP 3'-nucleotidohydrolase | 2 3 Cyclic GMP + H2O <-> Guanosine 3 phosphate + H+ | cytosol | - | COBRAProtein840 | -
CDPMEK: 4-(cytidine 5'-diphospho)-2-C-methyl-D-erythritol kinase | 4-(cytidine 5-diphospho)-2-C-methyl-D-erythritol + ATP -> 2-phospho-4-(cytidine 5-diphospho)-2-C-methyl-D-erythritol + ADP + H+ | cytosol | 2.7.1.148 | COBRAProtein843 | -